Bracteatin 6-O-glucoside (cpd15116) in ModelSEED biochemistry

formula C21H20O12, charge 0, mass 464.0; SMILES O=C1/C(=C/c2cc(O)c(O)c(O)c2)Oc2cc(O[C@@H]3O[C@H](CO)[C@@H](O)[C@H](O)[C@H]3O)cc(O)c21; InChIKey SFXSFWVZPKEDPA-KJOZQHLTSA-N

Synonyms: Bracteatin 6-O-beta-D-glucoside

KEGG C16410; MetaCyc CPD-8635

Formed in:
- O2 + PHC 4'-O-glucoside => H2O + Bracteatin 6-O-glucoside (rxn07799, EC 1.21.3.6)
- O2 + pentahydroxychalcone 4'-O-glucoside => H2O + Bracteatin 6-O-glucoside (rxn24938, EC 1.21.3.6)